Reaction class: O1a-O2a:*-C1b:C1c-C1c
KEGG reaction class RC01171 (atom-type changes at the reaction centre, the different atoms and the matched atoms)

## Substrate-product pairs
* 3-(O-Geranylgeranyl)-sn-glycerol 1-phosphate / 2,3-Bis-(O-geranylgeranyl)-sn-glycerol 1-phosphate

## Reactions
* Geranylgeranyl diphosphate + 3-(O-Geranylgeranyl)-sn-glycerol 1-phosphate <=> Diphosphate + 2,3-Bis-(O-geranylgeranyl)-sn-glycerol 1-phosphate (R04520)
